Protein Synthesis Inhibitors
Homo sapiens, Comparative Toxicogenomics Database, MeSH D011500

Interactions in context:
- [Protein Synthesis Inhibitors binds to Chitin] which results in decreased expression of IGF1R mRNA (PMID 30041514)
- [[Aptamers, Nucleotide binds to Chitin] which binds to MUC1 protein] promotes the reaction [[Protein Synthesis Inhibitors binds to Chitin] which results in decreased expression of MMP9 mRNA] (PMID 30041514)
- [Protein Synthesis Inhibitors binds to Chitin] which results in decreased expression of MMP9 mRNA (PMID 30041514)
- [[Aptamers, Nucleotide binds to Chitin] which binds to MUC1 protein] promotes the reaction [[Protein Synthesis Inhibitors binds to Chitin] which results in decreased expression of STAT3 mRNA] (PMID 30041514)
- [[Aptamers, Nucleotide binds to Chitin] which binds to MUC1 protein] promotes the reaction [[Protein Synthesis Inhibitors binds to Chitin] which results in decreased expression of VEGFA mRNA] (PMID 30041514)
- [[Aptamers, Nucleotide binds to Chitin] which binds to MUC1 protein] which results in increased uptake of Protein Synthesis Inhibitors (PMID 30041514)
- [Protein Synthesis Inhibitors binds to Chitin] which results in decreased expression of STAT3 mRNA (PMID 30041514)
- [Protein Synthesis Inhibitors binds to Chitin] which results in decreased expression of VEGFA mRNA (PMID 30041514)

Effects on cell and tissue processes:
- [[Aptamers, Nucleotide binds to Chitin] which binds to MUC1 protein] promotes the reaction [[Protein Synthesis Inhibitors binds to Chitin] which results in increased negative regulation of cell population proliferation], in Mammary Glands, Human, Cell Line, Tumor (PMID 30041514)
- [Protein Synthesis Inhibitors binds to Chitin] which results in increased negative regulation of cell population proliferation, in Mammary Glands, Human, Cell Line, Tumor (PMID 30041514)
- [[[Aptamers, Nucleotide binds to Chitin] which binds to MUC1 protein] which results in increased uptake of Protein Synthesis Inhibitors] which results in increased positive regulation of post-transcriptional gene silencing by RNA, in Mammary Glands, Human, Cell Line, Tumor (PMID 30041514)
